sulfur metabolism (butanesulfonate/formaldehyde) --------------------delete (PW001016)

Organism: Escherichia coli K-12 MG1655
Source: ECMDB